FECH deficiency
KEGG variant 2235v1, Homo sapiens
Type: 
Gene: FECH  ferrochelatase

[Variations]
- mutations; OmimVar: 612386

[References]
- Sarkany RP et al. Recessive inheritance of erythropoietic protoporphyria with liver failure. Lancet 343:1394-6 (1994) PMID:7910885
